Text mining of the figure suggests these Homo sapiens genes: YRDC, GON7, MT-TA, TRMO, CDKAL1

Caption: Predicted synthesis pathway for the t6A modification and its derivatives in H. sapiens. This pathway was predicted from sequence similarity and has been experimentally validated by E. coli complementation (red; see also ), in vitro experiments (purple) or in vivo experiments in human cells (green). Ref_seq identifiers and synonyms are listed here: Tcs1/YrdC=NP_078916.3; Tcs3/Kae1/OSGEP=NP_060277.1; Tcs4/Qri7/OSGEPL1=NP_071748.2; Tcs5/Bud32/PRPK=NP_291028.3; Tcs6/Cgi121/TPRKB=NP_057142.1; Tcs7/Pcc1/LAGE3=NP_006005.2; Tcs8/Gon7/C14orf142=NP_115879.2; TrmO= NP_057565.3; CDKAL1/MtaB=NP_060244.2. The full colour version of this figure is available at European Journal of Human Genetics online.
Paper: tRNA N6-adenosine threonylcarbamoyltransferase defect due to KAE1/TCS3 (OSGEP) mutation manifest by neurodegeneration and renal tubulopathy. Simon Edvardson, et al. Eur J Hum Genet. 2017 May;25(5):545-551. PMC5437908, F2
Pathway figure: Predicted synthesis pathway for the t6A modification and its derivatives in H
